Rienksma2014 - Genome-scale constraint-based metabolic model of M.tuberculosis (BioModels MODEL1411110000): Carbon metabolism
Organism: Mycobacterium tuberculosis
3 reactions and 6 genes.

reaction | equation | compartment | EC | gene rule | PMID
H2CO3: R00132 | Water + CO2 <-> Carbonic acid | cytoplasm | 4.2.1.1 | Rv3588c or Rv1284 or Rv3273 | -
S2 | Carbonic acid <-> HCO3- + H+ | cytoplasm | - | - | -
COCO2: R00296 | Water + CO + 2 Oxidized ferredoxin <-> 2 H+ + CO2 + 2 Reduced ferredoxin | cytoplasm | 1.2.99.2 | Rv0373c and Rv0374c and Rv0375c | -